Level of organisation: Molecular
Cell type: B cell
Organ: bone marrow
Component: process gene conversion of immunoglobulin genes (GO:0002206), object B cell receptor complex (GO:0019815), action occurrence
Downstream events: Gluten reactive adaptive T-cells with antigen presenting cells, co-localization
Taxa (evidence): human
Life stages: All life stages
Sex: Unspecific

Name: Gluten-reactive and transglutaminase 2 reactive B cell receptors, generation
Key event 2254, AOP-Wiki

Part of:
- Gluten-driven immune activation leading to celiac disease in genetically predisposed individuals (AOP 524, as molecular initiating event)

How it works:
The presence of TG2-specific antibodies is a hallmark of celiac disease and is commonly used in its diagnosis of celiac disease (Fleur du Pre et al., 2020). Additionally, antibodies targeting deamidated gluten peptides are frequently detected in patients with celiac disease. The persistent production of these deamidated gluten- and TG2-reactive antibodies contributes to chronic inflammation and tissue damage in the small intestine.
For the antibody-mediated recognition of deamidated gluten and TG2, B cell receptors must be generated during B cell development. Similar to T cell receptors, this process occurs through gene rearrangement. During this process, constant and variable gene segments are joined, encoding distinct light and heavy chains. Antibodies consist of two light and two heavy chains, with a structure that includes two antigen-binding sites formed by the variable regions and a single constant region. Notably, specific variable gene segments encoding TG2-specific antibodies are consistently shared among patients with celiac disease.

How it is measured or detected:
Gene rearrangement itself can be detected through molecular biological techniques. In practice, however, it is much more common to detect antibodies specific for TG2 and deamidated gluten with enzyme-linked immunosorbent assay (ELISA) or rapid test kits.

Taxonomic applicability:
Humans, with a female to male proportion of approximately 2 to 1

References:
-
Arentz-Hansen H, Körner R, Molberg Ø, Quarsten H, Vader W, Kooy YMC, Lundin KEA, Koning F, Roepstorff P, Sollid LM, McAdam S. (2000). The intestinal T cell response to α-gliadin in adult celiac disease is focused on a single deamidated glutamine targeted by tissue transglutaminase. J Exp Med. 191:603-612.
-
Di Niro R, Mesin L, Zheng NY, Stamnaes J, Morrissey M, Lee JH, Huang M, Iversen R, du Pré MF, Qiao SW, Lundin KE, Wilson PC, Sollid LM. (2012). High abundance of plasma cells secreting transglutaminase 2-specific IgA autoantibodies with limited somatic hypermutation in celiac disease intestinal lesions. Nat Med. 18:441-445.
-
du Pré MF, Blazevski J, Dewan AE, Stamnaes J, Kanduri C, Sandve GK, Johannesen MK, Lindstad CB, Hnida K, Fugger L, Melino G, Qiao SW, Sollid LM. (2020). B cell tolerance and antibody production to the celiac disease autoantigen transglutaminase 2. J Exp Med. Feb 3;217(2):e20190860. doi: 10.1084/jem.20190860.
-
Fallang LE, Bergseng E, Hotta K, Berg-Larsen A, Kim CY, Sollid LM. (2009). Differences in the risk of celiac disease associated with HLA-DQ2.5 or HLA-DQ2.2 are related to sustained gluten antigen presentation. Nat Immunol. 10:1096-1101.
-
Lundin KE, Scott H, Hansen T, Paulsen G, Halstensen TS, Fausa O, Thorsby E, Sollid LM. (1993). Gliadin-specific, HLA-DQ(alpha 10501,beta 10201) restricted T cells isolated from the small intestinal mucosa of celiac disease patients. J Exp Med. 178:187-196.
-
Vader W, Kooy Y, van Veelen P, de Ru A, Harris D, Benckhuijsen W, Pena S, Mearin L, Drijfhout JW, Koning F. (2002). The gluten response in children with recent onset celiac disease. A highly diverse response towards multiple gliadin and glutenin-derived peptides. Gastroenterology. 122:1729-1737.